Methionine Metabolism in Pseudomonas putida KT2440
Subsystem of iJN746, a genome-scale metabolic model of Pseudomonas putida KT2440. It holds 16 reactions and 14 genes.

reaction | equation | compartment | EC | gene rule | PMID
Homoserine O trans acetylase | Acetyl-CoA + L-Homoserine <=> O Acetyl L homoserine + Coenzyme A | cytosol | 2.3.1.31 | metW [PP_5098] and metX [PP_5097] | -
O acetylhomoserine  thiol  lyase | O Acetyl L homoserine + Hydrogen sulfide <=> Acetate + H+ + L-Homocysteine | cytosol | 2.5.1.49 | metY [PP_2528] | -
Methionine synthase | 5-Methyltetrahydrofolate + L-Homocysteine <=> H+ + L-Methionine + 5,6,7,8-Tetrahydrofolate | cytosol | 2.1.1.13 | metH [PP_2375] | -
Methionine adenosyltransferase | ATP + H2O + L-Methionine => S-Adenosyl-L-methionine + Phosphate + Diphosphate | cytosol | 2.5.1.6 | metK [PP_4967] | -
DNA (cytosine-5-)-methyltransferase | S-Adenosyl-L-methionine + DNA <=> S-Adenosyl-L-homocysteine + DNA 5-methylcytosine + H+ | cytosol | 2.1.1.37 | PP_3989 | -
Methionine g lyase | H2O + L-Methionine => 2-Oxobutanoate + Methanethiol + Ammonium | cytosol | 4.4.1.11 | mdeA [PP_1308] | -
Cystathionine g lyase | L-Cystathionine + H2O <=> 2-Oxobutanoate + L-Cysteine + Ammonium | cytosol | 4.4.1.1 | PP_4594 or metB [PP_0659] | -
O succinylhomoserine lyase  elimination   reversible | H2O + O-Succinyl-L-homoserine <=> 2-Oxobutanoate + H+ + Ammonium + Succinate | cytosol | 4.2.99.9, 2.5.1.48 | PP_4594 or metB [PP_0659] | -
O-succinylhomoserine lyase (H2S) | Hydrogen sulfide + O-Succinyl-L-homoserine <=> H+ + L-Homocysteine + Succinate | cytosol | 2.5.1.48, 2.5.1.- | PP_4594 or metB [PP_0659] | -
5 methyltetrahydropteroyltriglutamate homocysteine S methyltransferase | L-Homocysteine + 5 Methyltetrahydropteroyltri L glutamate C25H36N8O12 <=> Tetrahydropteroyltri L glutamate C24H34N8O12 + L-Methionine | cytosol | 2.1.1.14 | metE [PP_2698] | -
Methionyl-tRNA synthetase | ATP + L-Methionine + TRNA(Met) => AMP + L-Methionyl-tRNA (Met) + Diphosphate | cytosol | 6.1.1.10 | metG [PP_1097] | -
Methionyl-tRNA formyltransferase | 10-Formyltetrahydrofolate + L-Methionyl-tRNA (Met) => N-Formylmethionyl-tRNA + H+ + 5,6,7,8-Tetrahydrofolate | cytosol | 2.1.2.9 | fmt [PP_0067] | -
O-succinylhomoserine lyase (L-cysteine) | L-Cysteine + O-Succinyl-L-homoserine => L-Cystathionine + H+ + Succinate | cytosol | 2.5.1.48 | PP_4594 or metB [PP_0659] | -
Cystathionine b-lyase | L-Cystathionine + H2O => L-Homocysteine + Ammonium + Pyruvate | cytosol | 4.4.1.8 | - | -
Selenomethionine adenosyltransferase | ATP + H2O + Selenomethionine => Phosphate + Diphosphate + Se-Adenosylselenomethionine | cytosol | 2.5.1.6 | metK [PP_4967] | -
2-keto-4-methylthiobutyrate transamination | 2-keto-4-methylthiobutyrate + L-Glutamate => 2-Oxoglutarate + L-Methionine | cytosol | 2.6.1.57, 2.6.1.5 | tyrB-2 [PP_3590] or tyrB-1 [PP_1972] | -

Genes: PP_4594, metB, PP_3989, metW, metX, metY, metK, mdeA, metH, metG, metE, fmt, tyrB-2, tyrB-1